# The AsmA (AsmA) Family (TC 9.B.121)

Transporter Classification Database family. Class 9: Incompletely Characterized Transport Systems; subclass 9.B: Putative transport proteins. 31 transport systems.

9.B.121.1.1  AsmA (686aas; 2 TMSs at the N- and C-termini)
  Example: AsmA of E. coli (P37645) [Bacteria]
  Protein: yhjG (P37645) - AsmA family protein YhjG - Escherichia coli (strain K12) - 1 TMS - Cell membrane / Single-pass membrane protein
  PMIDs: 8041620, 9278503, 16738553
  Pfam: PF05170

9.B.121.1.2  Putative lipopolysaccharide biogenesis periplasmic protein
  Example: LPS biogenesis protein of Gluconaceobacter xylinus (G2I0S0) [Bacteria]
  Protein: G2I0S0 - Lipopolysaccharide biogenesis periplasmic protein - Gluconacetobacter xylinus (strain NBRC 3288 / BCRC 11682 / LMG 1693) - 2 TMS
  PMIDs: 22123756
  Pfam: PF05170

9.B.121.1.3  Uncharacterized protein, YhjG (675aas; 2 TMSs)
  Example: YhjG of Salmonella enterica (G5LV43) [Bacteria]
  Protein: G5LV43 - Uncharacterized protein YhjG - Salmonella enterica subsp. enterica serovar Alachua str. R6-377 - 1 TMS
  PMIDs: 21859443
  Pfam: PF05170

9.B.121.2.1  Putative Diguanylate cyclase (1112aas; 2 TMSs)
  Example: Diguanylate cyclase of Riftia pachyptila (G2D9D8) [Bacteria]
  Protein: G2D9D8 - Diguanylate cyclase - endosymbiont of Riftia pachyptila (vent Ph05) - 1 TMS
  Pfam: PF05170

9.B.121.2.2  DUF3971 domain-containing protein of 1278 aas and 2 TMSs, N- and C-terminal.
  Example: DUF3971 protein of Rahnella aquatilis
  Protein: RBQ35197.1 - DUF3971 domain-containing protein - Rahnella aquatilis - 2 TMS

9.B.121.2.3  AsmA2 domain-containing protein YhdP of 1272 aas and 2 TMSs, N- and C-terminal.
  Example: YhdP of Pantoea rodasii
  Protein: WP_100703251.1 - AsmA2 domain-containing protein YhdP - Pantoea rodasii - 2 TMS

9.B.121.2.4  YhdP (YhdQ, YhdR) of 1266 aas and 2 TMSs, one N-terminal and one C-terminal. This protein is a member of the AsmA-like protein family (Kumar and Ruiz 2023). This protein is one of six paralogs.
  Example: YhdP of E. coli
  Substrates: lipid
  Protein: yhdP (P46474) - Intermembrane phospholipid transporter YhdP - Escherichia coli (strain K12) - 1 TMS

9.B.121.3.1  AsmA family protein, YicH, of 569 aas and 1 N-terminal TMS.
  Example: AsmA family protein of E. coli
  Protein: yicH (P31433) - AsmA family protein YicH - Escherichia coli (strain K12) - 1 TMS

9.B.121.3.2  AsmA family protein of 631 aas and 1 N-terminal TMS.
  Example: AsmA protein of Vibrio breoganii
  Protein: WP_102480341.1 - AsmA family protein - Vibrio breoganii - 1 TMS

9.B.121.3.3  AsmA family protein of 652 aas and 1 N-terminal TMS.
  Example: AsmA family protein of Aliivibrio fischeri (Vibrio fischeri)
  Protein: WP_063667865.1 - AsmA family protein - Aliivibrio fischeri - 1 TMS

9.B.121.3.4  AsmA family protein of 614 aas and 1 N-terminal TMS.
  Example: AsmA family protein of Salinivibrio kushneri
  Protein: WP_269578978.1 - AsmA family protein - Salinivibrio kushneri - 1 TMS

9.B.121.4.1  YdbH protein of 879 aas and one N-terminal TMS. It may be a AsmA-like protein functioning in phospholipid transport between the two membranes of a Gram-negative bacterium.
  Example: YdbH of E. coli
  Protein: ydbH (P52645) - Probable phospholipid transport protein YdbH - Escherichia coli (strain K12) - 1 TMS

9.B.121.4.2  YdbH family protein of 903 aas and 1 N-terminal TMS.
  Example: YdbH of Mannheimia granulomatis
  Protein: WP_165888325.1 - YdbH family protein - Mannheimia granulomatis - 1 TMS

9.B.121.4.3  Uncharacterized protein of 506 aas and 1 N-terminal TMS.
  Example: UP of Serratia fonticola
  Protein: VEI70816.1 - Uncharacterised protein - Serratia fonticola - 1 TMS

9.B.121.5.1  The AsmA protein of 617aas with 1 N-terminal α-TMS and 20 predicted β-strands. Associates with the inner and the outer membrane, probably spanning the envelope. It influences OMP and LPS insertion, but it is not know if these effects are direct or indirect (Deng and Misra 1996). In Salmonella species, AsmA (Q8Z5G2) activates expression of the marRAB operon and attenuates virulence with poor epithelial invasion (Prieto et al. 2009).
  Example: AsmA of E. coli
  Protein: asmA (P28249) - Protein AsmA - Escherichia coli (strain K12) - 1 TMS - Periplasm

9.B.121.5.2  AsmA of 618 aas with 1 N-terminal α-TMS and 23 predicted transmembrane β-strands, presumably in a β-barrel. Probably spans the inner and outer membranes. In Salmonella species, AsmA (Q8Z5G2) activates expression of the marRAB operon and attenuates virulence with poor epithelial invasion (Prieto et al. 2009).
  Example: AsmA of Salmonella typhi
  Protein: Q8Z5G2 - AsmA protein - Salmonella typhi - 1 TMS

9.B.121.5.3  AsmA family protein of 611 aas and 1 N-terminal TMS. It is encoded at a locus identified as the suppressor of OmpF assembly mutants of E. coli K-12 (Misra and Miao 1995).
  Example: AsmA protein of Shewanella algae
  Protein: WP_025888077.1 - AsmA family protein - Shewanella algae - 1 TMS

9.B.121.5.4  AsmA family protein of 809 aas with 2 N-terminal TMSs.
  Example: AsmA protein of Hylemonella sp.
  Protein: WP_298424518.1 - AsmA family protein - Hylemonella sp. - 2 TMS

9.B.121.5.5  AsmA family protein of 906 aas and 1 N-terminal TMS.
  Example: AsmA protein of Providencia rettgeri
  Protein: MBY6346991.1 - AsmA family protein - Providencia rettgeri - 1 TMS

9.B.121.5.6  AsmA family protein of 758 aas and 1 or 2 TMSs.
  Example: AsmA protein of Candidatus Kentron sp. MB
  Protein: VFK25179.1 - MAG: AsmA protein - Candidatus Kentron sp. MB - 1 TMS

9.B.121.6.1  The Morphogenesis protein, MorC (Gallant et al., 2008).
  Example: MorC of Aggregatibacter actinomycetemcomitans (Q4JI69) [Bacteria]
  Protein: Q4JI69 - Putative tubulin binding protein - Actinobacillus actinomycetemcomitans - 1 TMS - Cell inner membrane / Multi-pass membrane protein
  Pfam: PF04357

9.B.121.6.2  Inner membrane autotransporter assembly factor TamB (YtfN). Part of the translocation and assembly module (TAM) autotransporter assembly complex, which functions together with TamA and Omp85, both in the outer membrane (TC#1.B.33) to translocate autotransporters across the outer membrane (Selkrig et al. 2015). TamB has a signal-anchor linkage to the inner membrane, beta-helical structure, conserved domain architecture and a C-terminal region that mimics outer membrane protein beta-strands (Heinz et al. 2015). It may function in folding of the passenger domain while BamA-TamAB catalyze membrane β-domain insertion.
  Example: TamB of E. coli
  Protein: tamB (P39321) - Translocation and assembly module subunit TamB - Escherichia coli (strain K12) - 1 TMS - Cell inner membrane / Single-pass membrane protein
  Structures: 5VTG

9.B.121.6.3  Uncharacterized protein of 1471 aas with a single N-terminal TMS.
  Example: UP of Acidovorax avenae
  Protein: F0Q2H8 - Uncharacterized protein - Acidovorax avenae (strain ATCC 19860 / DSM 7227 / JCM 20985 / NCPPB 1011) - 1 TMS

9.B.121.6.4  Uncharacterized protein of 1322 aas and 1 N-terminal TMS.
  Example: UP of Bdellovibrio bacteriovorus
  Protein: BD_RS11385 (Q6MKB2) - Uncharacterized protein - Bdellovibrio bacteriovorus (strain ATCC 15356 / DSM 50701 / NCIB 9529 / HD100) - 1 TMS

9.B.121.6.5  TamB of 1578 aas. Functions with TamA (TC# 1.B.33.2.4).
  Example: TamB of Sagittula stellata
  Protein: A3KAM8 - Uncharacterized protein - Sagittula stellata E-37

9.B.121.6.6  TamB homologue of 1369 aas
  Example: TamB of Koribacter versatilis
  Protein: Q1INS5 - Uncharacterized protein - Koribacter versatilis (strain Ellin345) - 1 TMS

9.B.121.6.7  TamB homologue; DUF490 family member of 1726 aas
  Example: TamB of Salinibacter ruber
  Protein: D5H8L6 - Uncharacterized protein - Salinibacter ruber (strain M8) - 1 TMS

9.B.121.6.8  Uncharacterized DUF490 domain containing protein of 1461 aas.
  Example: DUF490 protein of Dialister invisus
  Protein: C9LRC0 - Uncharacterized protein - Dialister invisus DSM 15470 - 1 TMS

9.B.121.6.9  TamB homologue of 1684 aas
  Example: TamB of Chthonomonas calidirosea
  Protein: S0EZ79 - Uncharacterized protein - Chthonomonas calidirosea (strain DSM 23976 / ICMP 18418 / T49) - 1 TMS

9.B.121.6.10  AsmA family protein of 543 aas and 1 N-terminal TMS.
  Example: AsmA protein of Acidobacteriia bacterium
  Protein: MBZ5580285.1 - MAG: AsmA family protein - Acidobacteriia bacterium - 1 TMS

9.B.121.6.11  Chloroplastic TIC236 protein, also called EMBRYO DEFECTIVE 2410. It is of 2166 aas with three hydrophobic peaks at about residues 110, 1510 and 1925 that could be TMSs.
  Example: TIC236 of Arabidopsis thaliana (Mouse-ear cress)
  Protein: TIC236 (F4ISL7) - Protein TIC236, chloroplastic - Arabidopsis thaliana (Mouse-ear cress) - 2 TMS - Plastid / Single-pass membrane protein